MNXR204866: reaction in the MetaNetX namespace

Reaction: UDP + keratan sulfate II biosynthesis, precursor 10 + H(+) = UDP-alpha-D-galactose + keratan sulfate II biosynthesis, precursor 9
Mass and charge balanced.

The same reaction in each source database:
- VMH G14T21g: UDP-D-galactose(2-) + keratan sulfate II biosynthesis, precursor 9 => h + UDP + keratan sulfate II biosynthesis, precursor 10
